# tetraspanin-4
KEGG ortholog K17294
Symbol: TSPAN4

[Functional classification]
* KEGG Orthology (KO) > Brite Hierarchies > Protein families: signaling and cellular processes > Exosome
* Exosome > Exosomal proteins > Exosomal proteins of colorectal cancer cells

[Genes in model organisms]
* Homo sapiens (human): TSPAN4
* Mus musculus (house mouse): Tspan4
* Rattus norvegicus (rat): Tspan4
* Danio rerio (zebrafish): tspan4a, tspan4b

[References]
* Kashef J et al. Expression of the tetraspanin family members Tspan3, Tspan4, Tspan5 and Tspan7 during Xenopus laevis embryonic development. Gene Expr Patterns 13:1-11 (2013) PMID:22940433
